CBX4
Type: protein
Organism: Homo sapiens
Identifier: O00257
Protein name: E3 SUMO-protein ligase CBX4

Curated causal relations that act on it:
1. KDM5B (Lysine-specific demethylase 5B) up-regulates the activity of CBX4 by binding.
  Evidence (PMID 19336002; Homo sapiens): Our results clearly showed that the PcG protein hPc2 interacted with the N-terminus of JARID1B both in vivo and in vitro. It is interesting that the C-terminus of hPc2 was essential for the interaction and transcriptional co-repression.
2. HIPK2 (Homeodomain-interacting protein kinase 2) up-regulates the activity of CBX4 by phosphorylation.
  Evidence (PMID 17018294; Homo sapiens): In addition, HIPK2 phosphorylates Pc2 at several sites, including threonine 495.
3. CSNK1A1 (Casein kinase I isoform alpha) destabilizes CBX4 by phosphorylation at Thr437 (ARSISTPtCLGGSPA).
  Evidence (PMID 32111827; Homo sapiens, HEK-293T cell): The phosphorylation of CBX4 at T437 by casein kinase 1α (CK1α) facilitated its ubiquitination at both K178 and K280 and subsequent degradation by CHIP, and this phosphorylation of CBX4 could be reduced by TNFα.
4. STUB1 (E3 ubiquitin-protein ligase CHIP) destabilizes CBX4 by ubiquitination at Lys280 (GMQAVKIkSGEVAEG), Lys178 (LQYQGGHkEAPSPTC).
  Evidence (PMID 32111827; Homo sapiens, HEK-293T cell): The phosphorylation of CBX4 at T437 by casein kinase 1α (CK1α) facilitated its ubiquitination at both K178 and K280 and subsequent degradation by CHIP, and this phosphorylation of CBX4 could be reduced by TNFα.